galactan degradation locus of Bifidobacterium breve (PUL0284)

Experimentally studied polysaccharide utilization locus (dbCAN-PUL).
Substrate: galactan
Direction: degradation
Organism: Bifidobacterium breve
Genome: CP000303.1, 1928568-1934764
Loci: bbr_1551-bbr_1553
Evidence: microarray, high performance anion exchange chromatography, liquid chromatography and mass spectrometry
PMID: 23199239
CAZyme families: GH2
Paper: Transcriptional and functional characterization of genetic elements involved in galacto-oligosaccharide utilization by Bifidobacterium breve UCC2003. 23199239, Microb Biotechnol. 2013 Jan;6(1):67-79. doi: 10.1111/1751-7915.12011. Epub 2012 Dec 2.

Several prebiotics, such as inulin, fructo-oligosaccharides and galacto-oligosaccharides, are widely used commercially in foods and there is convincing evidence, in particular for galacto-oligosaccharides, that prebiotics can modulate the microbiota and promote bifidobacterial growth in the intestinal tract of infants and adults. In this study we describe the identification and functional characterization of the genetic loci responsible for the transport and metabolism of purified galacto-oligosaccharides (PGOS) by Bifidobacterium breve UCC2003. We further demonstrate that an extracellular endogalactanase specified by several B. breve strains, including B. breve UCC2003, is essential for partial degradation of PGOS components with a high degree of polymerization. These partially hydrolysed PGOS components are presumed to be transported into the bifidobacterial cell via various ABC transport systems and sugar permeases where they are further degraded to galactose and glucose monomers that feed into the bifid shunt. This work significantly advances our molecular understanding of bifidobacterial PGOS metabolism and its associated genetic machinery to utilize this prebiotic.

Genes in order:

Bbr_1551 (lacS), 1-1482 (-): transporter, TC 2.A.2.2.3
Bbr_1552 (lacZ6), 1850-4987 (+): CAZyme, GH2
Bbr_1553, 5187-6197 (-): transcription factor, LacI,DBD-SUPERFAMILY + 0036955